Reaction: 19 Triglyceride = 33 Fatty acid + 16 glycerol
Not balanced or not checked.

The same reaction in each source database:
- ModelSEED: 16 Glycerol + 33 Fatty acid = 33 H+ + 19 Triglyceride

Names: R_Glycerol_acylhydrolase; R_R01350_c

Source identifiers: ModelSEED rxn31418
MetaNetX MNXR179790
